Reaction: citrate + CITRATE-LYASE = a citryl-holo [citrate lyase acyl-carrier protein] + acetate
Mass and charge balanced.

The same reaction in each source database:
- ModelSEED: Citrate + CITRATE-LYASE = Acetate + Citrate-Lyase-Citryl-Form

Names: citrate CoA-transferase
EC numbers: 2.8.3.10 (citrate CoA-transferase)
Source identifiers: ModelSEED rxn43073
MetaNetX MNXR184946
